Pathway figure: The KRAS signaling pathway
Paper: Immunotherapy in advanced, KRAS G12C-mutant non-small-cell lung cancer: current strategies and future directions. Nadia Ghazali, et al. Ther Adv Med Oncol. 2025;17(NA). PMC11907553, F1
Candidate Homo sapiens genes, from OCR of the figure and alias matching: KRAS, BAD, MTOR, TBK1, CDC42

Caption: Schematic illustration of the KRAS signaling pathway. KRAS activation leads to downstream signaling through the RAF-MEK-ERK, PI3K-AKT-mTOR, and RalGDS pathways.Source: Created in Biorender.com.KRAS, Kirsten rat sarcoma; RalGDS, RAL guanine nucleotide dissociation stimulator
